Several fetal tissues
Organism: Homo sapiens
Source: UniProt tissue, tissue

Members (5):
CTAGE3P, DIO3, SUPT20H, VSIG4, ZNF540